Acetyl-CoA biosynthesis in Methanosarcina barkeri (strain Fusaro / DSM 804)

Class: Metabolic intermediate biosynthesis

Sub-pathway: acetyl-CoA from acetate
Step 1 of 2: Acetate kinase, gene ackA (Mbar_A1820), UniProt Q46BI1, EC 2.7.2.1
  acetate + ATP = acetyl phosphate + ADP [RHEA:11352]
  Cofactors: Mg(2+), Mn(2+)
  Location: Cytoplasm
  Evidence for the pathway: by sequence model
